Curated chemical-gene interactions, Comparative Toxicogenomics Database
Organism: Oncorhynchus mykiss

The compound results in decreased expression of:
- CHRM1 (PMID 9827057)

Compound: Permethrin (MeSH D026023)
